Organism: Nitrosomonas eutropha (strain DSM 101675 / C91 / Nm57)

Sub-pathway: malonyl-CoA from acetyl-CoA
Step 1 of 1: Acetyl-coenzyme A carboxylase carboxyl transferase subunit alpha, gene accA (Neut_2398), UniProt Q0ADH1, EC 2.1.3.15
  N(6)-carboxybiotinyl-L-lysyl-[protein] + acetyl-CoA = N(6)-biotinyl-L-lysyl-[protein] + malonyl-CoA [RHEA:54728]
  Location: Cytoplasm
  Evidence for the pathway: by sequence model

Pathway: malonyl-CoA biosynthesis (lipid metabolism) in Nitrosomonas eutropha (strain DSM 101675 / C91 / Nm57).
